# GntR - Pasteurellales

Organism: Pasteurellales
Source: RegPrecise 3
Regulator type: Transcription factor
Regulation mode: repressor
Genomes: Mannheimia succiniciproducens MBEL55E (5 genes); Haemophilus somnus 2336 (4 genes); Pasteurella multocida subsp. multocida str. Pm70 (2 genes); Actinobacillus succinogenes 130Z (4 genes); Actinobacillus pleuropneumoniae serovar 7 str. AP76 (2 genes); Haemophilus parasuis SH0165 (2 genes); Aggregatibacter aphrophilus NJ8700 (2 genes)
Most common sites: AACAGTTACCGATAACAATA, GTATGTTACCAGTAACCAAT, ATTGGTTACTGGTAACATAC, TATTGTTATCGGTAACTGTT, TTCTGTTACTGGTAACATAT, AAGTGTTATTGGTAACTTTT

Regulated gene orthologs, most conserved first:
- gntU (Low-affinity gluconate transporter): 7 of 7 genomes (MS0954, HSM_0701, PM0793, Asuc_1157, APP7_1725, HAPS_1787, NT05HA_1087)
- gntK (Thermoresistant gluconokinase (EC 2.7.1.12)): 7 of 7 genomes (MS0957, HSM_0704, PM0792, Asuc_1154, APP7_1726, HAPS_1788, NT05HA_1088)
- idnD (L-idonate 5-dehydrogenase (EC 1.1.1.264)): 3 of 7 genomes (MS0956, HSM_0703, Asuc_1155)
- idnO (Gluconate 5-dehydrogenase (EC 1.1.1.69)): 3 of 7 genomes (MS0955, HSM_0702, Asuc_1156)

Biological process: Gluconate utilization
Effector: Gluconate
Regulator family: LacI
